Organism: Homo sapiens

Receptors in cell-cell communication lists:
LHCGR (Lutropin-choriogonadotropic hormone receptor): listed by CellPhoneDB v5; Signaling by Choriogonadotropin; ligand-receptor

Ligand: CGB7+CGA